Organism: Escherichia coli K-12 MG1655
Source: RegulonDB 14.5
Location: 2894919-2896555, reverse strand
Promoter sequences: the transcription start is the capital letter

Genes in order:
1. ygcR (b2770): putative flavoprotein
2. ygcQ (b2769): putative flavoprotein

Transcription units:
- ygcR, ygcQ. Weak evidence.

Operon: ygcRQ
